gallotannin biosynthesis (MetaCyc pathway; reactions matched in BKMS-react)

1. 1,2,3,4,6-pentagalloylglucose + 1-O-galloyl-beta-D-glucose = 4-O-digalloyl-1,2,3,6-tetra-O-beta-D-galloylglucose + D-glucopyranose
   enzyme:  (EC 2.3.1)
   note: natural substrates
   ids: MetaCyc RXN-8721
2. 1,2,3,4,6-pentagalloylglucose + 1-O-galloyl-beta-D-glucose = 3-O-digalloyl-1,2,4,6-tetra-O-beta-D-galloylglucose + D-glucopyranose
   enzyme:  (EC 2.3.1)
   note: natural substrates
   ids: MetaCyc RXN-8722
3. 1,2,3,4,6-pentagalloylglucose + 1-O-galloyl-beta-D-glucose = 2-O-digalloyl-1,3,4,6-tetra-O-beta-D-galloylglucose + D-glucopyranose
   enzyme:  (EC 2.3.1)
   note: natural substrates
   ids: MetaCyc RXN-8723
4. 2-O-digalloyl-1,3,4,6-tetra-O-beta-D-galloylglucose + 1-O-galloyl-beta-D-glucose = 2,3-O-digalloyl-1,4,6-tri-O-beta-D-galloylglucose + D-glucopyranose
   enzyme:  (EC 2.3.1)
   note: natural substrates
   ids: MetaCyc RXN-8724
5. 2-O-digalloyl-1,3,4,6-tetra-O-beta-D-galloylglucose + 1-O-galloyl-beta-D-glucose = 2,4-O-digalloyl-1,3,6-tri-O-beta-D-galloylglucose + D-glucopyranose
   enzyme:  (EC 2.3.1)
   note: natural substrates
   ids: MetaCyc RXN-8725
6. 3-O-digalloyl-1,2,4,6-tetra-O-beta-D-galloylglucose + 1-O-galloyl-beta-D-glucose = 3-O-trigalloyl-1,2,4,6-tetra-O-beta-D-galloylglucose + D-glucopyranose
   enzyme:  (EC 2.3.1)
   note: natural substrates
   ids: MetaCyc RXN-8726
7. 4-O-digalloyl-1,2,3,6-tetra-O-beta-D-galloylglucose + 1-O-galloyl-beta-D-glucose = 2,4-O-digalloyl-1,3,6-tri-O-beta-D-galloylglucose + D-glucopyranose
   enzyme:  (EC 2.3.1)
   note: natural substrates
   ids: MetaCyc RXN-8727
Gene names in square brackets are Swiss-Prot proteins with that EC number.